EC 3.4.21.4: trypsin (BRENDA) (part 5 of 19)
Reaction: preferential cleavage: Arg-/-, Lys-/-

Substrates and products (continued):
- N-benzoyl-L-isoleucyl-L-glutamyl-glycyl-L-arginine-4-nitroanilide + H2O -> N-benzoyl-L-isoleucyl-L-glutamyl-glycyl-L-arginine + 4-nitroaniline; Homo sapiens [Koistinen 2009]
- N-benzyloxycarbonyl-Gly-L-Pro-L-Arg-4-nitroanilide + H2O -> N-benzyloxycarbonyl-Gly-L-Pro-L-Arg + 4-nitroaniline; Gadus morhua [Jonsdottir 2004]
- N-benzyloxycarbonyl-Gly-Pro-Arg 4-nitroanilide + H2O -> N-benzyloxycarbonyl-Gly-Pro-Arg + 4-nitroaniline; Gadus morhua [Stefansson 2010]
- N-benzyloxycarbonyl-L-lysine benzyl ester + H2O -> N-benzyloxycarbonyl-L-lysine + toluene; Bos taurus [Foucault 1974]
- N-benzyloxycarbonyl-Phe-Arg-7-amido-4-methylcoumarin + H2O -> N-benzyloxycarbonyl-Phe-Arg + 7-amino-4-methylcoumarin; Colossoma macropomum, Homo sapiens, Bos taurus [Marcuschi 2010, Avanzo 2009, Garcia Boy 2009]
- N-carbobenzyloxy-Gly-Pro-Arg-p-nitroanilide + H2O -> N-carbobenzyloxy-Gly-Pro-Arg + p-nitroaniline; Gadus morhua, Homo sapiens [Palsdottir 2007, Toth 2007]
- Nafamostat + H2O -> ? (extremely poor substrate); Bos taurus [Ramjee 2000]
- Nalpha-(tert-butoxycarbonyl)-L-alanyl-L-alanine-4-nitroanilide + H2O -> Nalpha-(tert-butoxycarbonyl)-L-alanyl-L-alanine + 4-nitroaniline; Gadus macrocephalus [Fuchise 2009]
- Nalpha-4-tosyl-L-Arg methyl ester + H2O -> ?; Sardinops caeruleus [Castillo-Yanez 2005]
- Nalpha-4-tosyl-L-arginine methyl ester + H2O -> Nalpha-4-tosyl-L-arginine + methanol; Oncorhynchus masou, Albatrossia pectoralis, Mustelus mustelus [Kanno 2009, Klomklao 2009, Bougatef 2010]
- Nalpha-benzoyl-DL-Arg 2-naphthylamide + H2O -> ?; Bos taurus [Rick 1974]
- Nalpha-Benzoyl-DL-Arg 4-nitroanilide + H2O -> Nalpha-Benzoyl-DL-Arg + 4-nitroaniline; Bos taurus [Atacan 2015]
- Nalpha-benzoyl-DL-Arg-p-nitroanilide + H2O -> ?; Bos taurus, Sus scrofa, Gallus gallus, Canis lupus familiaris [Rick 1974, Walker 1973, Guyonnet 1999, Ohlsson 1973, Venkatesh 1998, Shtelzer 1992]
- Nalpha-benzoyl-DL-Arg-p-nitroanilide + H2O -> ? (Nalpha-benzoyl-L-Arg-p-nitroanilide); Gadus morhua, Lymantria dispar [Asgeirsson 1989, Valaitis 1995]
- Nalpha-benzoyl-DL-arginine 4-nitroanilide + H2O -> Nalpha-benzoyl-DL-Arg + 4-nitroaniline; Lutjanus guttatus [Galaviz 2012]
- Nalpha-benzoyl-DL-arginine 4-nitroanilide + H2O -> Nalpha-benzoyl-DL-arginine + 4-nitroaniline; Balistes capriscus [Jellouli 2009]
- Nalpha-benzoyl-DL-arginine-4-nitroanilide + H2O -> Nalpha-benzoyl-DL-arginine + 4-nitroaniline; Sardinella aurita [Ben Khaled 2011]
- Nalpha-benzoyl-L-Arg-4-nitroanilide + H2O -> Nalpha-benzoyl-L-Arg + 4-nitroaniline; Sardinops caeruleus [Castillo-Yanez 2005]
- Nalpha-benzoyl-L-arginine ethyl ester + H2O -> Nalpha-benzoyl-L-arginine + ethanol; Sepia officinalis, Epinephelus coioides, Bos taurus [Balti 2009, Liu 2011, Gardner 2013]
- Nalpha-Boc-D-Ala-(p-amidino)phenyl ester + D-Ala-4-nitroanilide -> Nalpha-Boc-D-Ala-D-Ala-4-nitroanilide + 4-hydroxybenzimidamide; Gadus morhua [Fuchise 2010]
- Nalpha-Boc-D-Ala-(p-guanidino)phenyl ester + L-Ala-4-nitroanilide -> Nalpha-Boc-D-Ala-L-Ala-4-nitroanilide + 1-(4-hydroxyphenyl)guanidine; Gadus morhua [Fuchise 2010]
- Nalpha-Boc-D-Ala-Gly-(4-carbamido)phenyl ester + L-Ala-4-nitroanilide -> Nalpha-Boc-D-Ala-L-Ala-4-nitroanilide + 4-hydroxybenzimidamide; Gadus morhua [Fuchise 2010]
- Nalpha-Boc-D-Leu-(p-amidino)phenyl ester + L-Ala-4-nitroanilide -> Nalpha-Boc-D-Leu-L-Ala-4-nitroanilide + 4-hydroxybenzimidamide; Gadus morhua [Fuchise 2010]
- Nalpha-Boc-D-Leu-(p-guanidino)phenyl ester + L-Ala-4-nitroanilide -> Nalpha-Boc-D-Leu-L-Ala-4-nitroanilide + 1-(4-hydroxyphenyl)guanidine; Gadus morhua [Fuchise 2010]
- Nalpha-Boc-D-Phe-(p-amidino)phenyl ester + L-Ala-4-nitroanilide -> Nalpha-Boc-D-Phe-L-Ala-4-nitroanilide + 4-hydroxybenzimidamide; Gadus morhua [Fuchise 2010]
- Nalpha-Boc-D-Phe-(p-guanidino)phenyl ester + L-Ala-4-nitroanilide -> Nalpha-Boc-D-Phe-L-Ala-4-nitroanilide + 1-(4-hydroxyphenyl)guanidine; Gadus morhua [Fuchise 2010]
- Nalpha-Boc-Gly-(p-amidino)phenyl ester + L-Ala-4-nitroanilide -> Nalpha-Boc-Gly-L-Ala-4-nitroanilide + 4-hydroxybenzimidamide; Gadus morhua [Fuchise 2010]
- Nalpha-Boc-Gly-(p-guanidino)phenyl ester + L-Ala-4-nitroanilide -> Nalpha-Boc-Gly-L-Ala-4-nitroanilide + 1-(4-hydroxyphenyl)guanidine; Gadus morhua [Fuchise 2010]
- Nalpha-Boc-L-Ala-(p-amidino)phenyl ester + D-Ala-4-nitroanilide -> Nalpha-Boc-L-Ala-D-Ala-4-nitroanilide + 4-hydroxybenzimidamide; Gadus morhua [Fuchise 2010]
- Nalpha-Boc-L-Ala-(p-amidino)phenyl ester + L-Ala-4-nitroanilide -> Nalpha-Boc-L-Ala-L-Ala-4-nitroanilide + 4-hydroxybenzimidamide; Gadus morhua [Fuchise 2010]
- Nalpha-Boc-L-Ala-(p-guanidino)phenyl ester + L-Ala-4-nitroanilide -> Nalpha-Boc-L-Ala-L-Ala-4-nitroanilide + 1-(4-hydroxyphenyl)guanidine; Gadus morhua [Fuchise 2010]
- Nalpha-Boc-L-Leu-(p-amidino)phenyl ester + L-Ala-4-nitroanilide -> Nalpha-Boc-L-Leu-L-Ala-4-nitroanilide + 4-hydroxybenzimidamide; Gadus morhua [Fuchise 2010]
- Nalpha-Boc-L-Leu-(p-guanidino)phenyl ester + L-Ala-4-nitroanilide -> Nalpha-Boc-L-Leu-L-Ala-4-nitroanilide + 1-(4-hydroxyphenyl)guanidine; Gadus morhua [Fuchise 2010]
- Nalpha-Boc-L-Phe-(p-amidino)phenyl ester + L-Ala-4-nitroanilide -> Nalpha-Boc-L-Phe-L-Ala-4-nitroanilide + 4-hydroxybenzimidamide; Gadus morhua [Fuchise 2010]
- Nalpha-Boc-L-Phe-(p-guanidino)phenyl ester + L-Ala-4-nitroanilide -> Nalpha-Boc-L-Phe-L-Ala-4-nitroanilide + 1-(4-hydroxyphenyl)guanidine; Gadus morhua [Fuchise 2010]
- Nalpha-p-tosyl-L-Arg methyl ester + H2O -> ?; Patiria pectinifera, Thunnus tonggol [Kishimura 2002, Klomklao 2006a]
- Nalpha-p-tosyl-L-arginine methyl ester + H2O -> ?; Gadus macrocephalus, Eleginus gracilis [Fuchise 2009]
- NATLDPRSFLLRNPNDKYE + H2O -> NATLDPR + SFLLRNPNDKYE; Homo sapiens [Knecht 2007]
- Nbeta-Boc-beta-Ala-(p-amidino)phenyl ester + L-Ala-4-nitroanilide -> Nbeta-Boc-beta-Ala-L-Ala-4-nitroanilide + 4-hydroxybenzimidamide; Gadus morhua [Fuchise 2010]
- Nbeta-Boc-beta-Ala-(p-guanidino)phenyl ester + beta-Ala-4-nitroanilide -> Nbeta-Boc-beta-Ala-beta-Ala-4-nitroanilide + 1-(4-hydroxyphenyl)guanidine; Gadus morhua [Fuchise 2010]
- Nbeta-Boc-beta-Ala-(p-guanidino)phenyl ester + L-Ala-4-nitroanilide -> Nbeta-Boc-beta-Ala-L-Ala-4-nitroanilide + 1-(4-hydroxyphenyl)guanidine; Gadus morhua [Fuchise 2010]
- o-aminobenzoyl-AAGRGAGQ-(2,4-dinitrophenyl-ethylene diamine) + H2O -> o-aminobenzoyl-AAGR + GAGQ-(2,4-dinitrophenyl-ethylene diamine); Periplaneta americana, Tenebrio molitor, Musca domestica, Diatraea saccharalis [Marana 2002, Lopes 2006]
- o-aminobenzoyl-ADGRGAGQ-(2,4-dinitrophenyl-ethylene diamine) + H2O -> o-aminobenzoyl-ADGR + GAGQ-(2,4-dinitrophenyl-ethylene diamine); Periplaneta americana, Tenebrio molitor, Musca domestica [Marana 2002, Lopes 2006]
- o-aminobenzoyl-AEGRGAGQ-(2,4-dinitrophenyl-ethylene diamine) + H2O -> o-aminobenzoyl-AEGR + GAGQ-(2,4-dinitrophenyl-ethylene diamine); Periplaneta americana, Tenebrio molitor, Musca domestica, Diatraea saccharalis [Marana 2002, Lopes 2006]
- o-aminobenzoyl-AFGRGAGQ-(2,4-dinitrophenyl-ethylene diamine) + H2O -> o-aminobenzoyl-AFGR + GAGQ-(2,4-dinitrophenyl-ethylene diamine); Periplaneta americana, Tenebrio molitor, Diatraea saccharalis [Marana 2002, Lopes 2006]
- o-aminobenzoyl-AGARGAGQ-(2,4-dinitrophenyl-ethylene diamine) + H2O -> o-aminobenzoyl-AGAR + GAGQ-(2,4-dinitrophenyl-ethylene diamine); Periplaneta americana, Tenebrio molitor, Musca domestica, Diatraea saccharalis [Marana 2002, Lopes 2006]
- o-aminobenzoyl-AGDRGAGQ-(2,4-dinitrophenyl-ethylene diamine) + H2O -> o-aminobenzoyl-AGDR + GAGQ-(2,4-dinitrophenyl-ethylene diamine); Periplaneta americana, Tenebrio molitor, Musca domestica, Diatraea saccharalis [Marana 2002, Lopes 2006]
- o-aminobenzoyl-AGERGAGQ-(2,4-dinitrophenyl-ethylene diamine) + H2O -> o-aminobenzoyl-AGER + GAGQ-(2,4-dinitrophenyl-ethylene diamine); Periplaneta americana, Tenebrio molitor, Musca domestica, Diatraea saccharalis [Marana 2002, Lopes 2006]
- o-aminobenzoyl-AGFRGAGQ-(2,4-dinitrophenyl-ethylene diamine) + H2O -> o-aminobenzoyl-AGFR + GAGQ-(2,4-dinitrophenyl-ethylene diamine); Periplaneta americana, Tenebrio molitor, Musca domestica, Diatraea saccharalis [Marana 2002, Lopes 2006]
- o-aminobenzoyl-AGGKGAGQ-(2,4-dinitrophenyl-ethylene diamine) + H2O -> o-aminobenzoyl-AGGK + GAGQ-(2,4-dinitrophenyl-ethylene diamine); Tenebrio molitor, Musca domestica, Periplaneta americana, Diatraea saccharalis [Lopes 2006]
- o-aminobenzoyl-AGGRAAGQ-(2,4-dinitrophenyl-ethylene diamine) + H2O -> o-aminobenzoyl-AGGR + GAGQ-(2,4-dinitrophenyl-ethylene diamine); Periplaneta americana [Marana 2002]
- o-aminobenzoyl-AGGRDAGQ-(2,4-dinitrophenyl-ethylene diamine) + H2O -> o-aminobenzoyl-AGGR + GDGQ-(2,4-dinitrophenyl-ethylene diamine); Periplaneta americana [Marana 2002]
- o-aminobenzoyl-AGGREAGQ-(2,4-dinitrophenyl-ethylene diamine) + H2O -> o-aminobenzoyl-AGGR + GEGQ-(2,4-dinitrophenyl-ethylene diamine); Periplaneta americana [Marana 2002]
- o-aminobenzoyl-AGGRFAGQ-(2,4-dinitrophenyl-ethylene diamine) + H2O -> o-aminobenzoyl-AGGR + GFGQ-(2,4-dinitrophenyl-ethylene diamine); Periplaneta americana [Marana 2002]
- o-aminobenzoyl-AGGRGAGQ-(2,4-dinitrophenyl-ethylene diamine) + H2O -> o-aminobenzoyl-AGGR + GAGQ-(2,4-dinitrophenyl-ethylene diamine); Tenebrio molitor, Musca domestica, Periplaneta americana, Diatraea saccharalis [Lopes 2006]
- o-aminobenzoyl-AGGRGDGQ-(2,4-dinitrophenyl-ethylene diamine) + H2O -> o-aminobenzoyl-AGGR + GDGQ-(2,4-dinitrophenyl-ethylene diamine); Periplaneta americana [Lopes 2006]
- o-aminobenzoyl-AGGRGEGQ-(2,4-dinitrophenyl-ethylene diamine) + H2O -> o-aminobenzoyl-AGGR + GEGQ-(2,4-dinitrophenyl-ethylene diamine); Periplaneta americana [Lopes 2006]
- o-aminobenzoyl-AGGRGFGQ-(2,4-dinitrophenyl-ethylene diamine) + H2O -> o-aminobenzoyl-AGGR + GFGQ-(2,4-dinitrophenyl-ethylene diamine; Periplaneta americana [Lopes 2006]
- o-aminobenzoyl-AGGRGGGQ-(2,4-dinitrophenyl-ethylene diamine) + H2O -> o-aminobenzoyl-AGGR + GGGQ-(2,4-dinitrophenyl-ethylene diamine); Periplaneta americana [Marana 2002, Lopes 2006]
- o-aminobenzoyl-AGGRGHGQ-(2,4-dinitrophenyl-ethylene diamine) + H2O -> o-aminobenzoyl-AGGR + GHGQ-(2,4-dinitrophenyl-ethylene diamine); Periplaneta americana [Lopes 2006]
- o-aminobenzoyl-AGGRGIGQ-(2,4-dinitrophenyl-ethylene diamine) + H2O -> o-aminobenzoyl-AGGR + GIGQ-(2,4-dinitrophenyl-ethylene diamine); Periplaneta americana [Lopes 2006]
- o-aminobenzoyl-AGGRGKGQ-(2,4-dinitrophenyl-ethylene diamine) + H2O -> o-aminobenzoyl-AGGR + GKGQ-(2,4-dinitrophenyl-ethylene diamine); Periplaneta americana [Lopes 2006]
- o-aminobenzoyl-AGGRGLGQ-(2,4-dinitrophenyl-ethylene diamine) + H2O -> o-aminobenzoyl-AGGR + GLGQ-(2,4-dinitrophenyl-ethylene diamine); Periplaneta americana [Lopes 2006]
- o-aminobenzoyl-AGGRGMGQ-(2,4-dinitrophenyl-ethylene diamine) + H2O -> o-aminobenzoyl-AGGR + GMGQ-(2,4-dinitrophenyl-ethylene diamine); Periplaneta americana [Lopes 2006]
- o-aminobenzoyl-AGGRGNGQ-(2,4-dinitrophenyl-ethylene diamine) + H2O -> o-aminobenzoyl-AGGR + GNGQ-(2,4-dinitrophenyl-ethylene diamine); Periplaneta americana [Lopes 2006]
- o-aminobenzoyl-AGGRGQGQ-(2,4-dinitrophenyl-ethylene diamine) + H2O -> o-aminobenzoyl-AGGR + GQGQ-(2,4-dinitrophenyl-ethylene diamine); Periplaneta americana [Lopes 2006]
- o-aminobenzoyl-AGGRGSGQ-(2,4-dinitrophenyl-ethylene diamine) + H2O -> o-aminobenzoyl-AGGR + GSGQ-(2,4-dinitrophenyl-ethylene diamine); Periplaneta americana [Lopes 2006]
- o-aminobenzoyl-AGGRGTGQ-(2,4-dinitrophenyl-ethylene diamine) + H2O -> o-aminobenzoyl-AGGR + GTGQ-(2,4-dinitrophenyl-ethylene diamine); Periplaneta americana [Lopes 2006]
- o-aminobenzoyl-AGGRGVGQ-(2,4-dinitrophenyl-ethylene diamine) + H2O -> o-aminobenzoyl-AGGR + GVGQ-(2,4-dinitrophenyl-ethylene diamine); Periplaneta americana [Lopes 2006]
- o-aminobenzoyl-AGGRGYGQ-(2,4-dinitrophenyl-ethylene diamine) + H2O -> o-aminobenzoyl-AGGR + GYGQ-(2,4-dinitrophenyl-ethylene diamine); Periplaneta americana [Lopes 2006]
- o-aminobenzoyl-AGGRHAGQ-(2,4-dinitrophenyl-ethylene diamine) + H2O -> o-aminobenzoyl-AGGR + GHGQ-(2,4-dinitrophenyl-ethylene diamine); Periplaneta americana [Marana 2002]
- o-aminobenzoyl-AGGRIAGQ-(2,4-dinitrophenyl-ethylene diamine) + H2O -> o-aminobenzoyl-AGGR + GIGQ-(2,4-dinitrophenyl-ethylene diamine); Periplaneta americana [Marana 2002]
- o-aminobenzoyl-AGGRKAGQ-(2,4-dinitrophenyl-ethylene diamine) + H2O -> o-aminobenzoyl-AGGR + GKGQ-(2,4-dinitrophenyl-ethylene diamine); Periplaneta americana [Marana 2002]
- o-aminobenzoyl-AGGRLAGQ-(2,4-dinitrophenyl-ethylene diamine) + H2O -> o-aminobenzoyl-AGGR + GLGQ-(2,4-dinitrophenyl-ethylene diamine); Periplaneta americana [Marana 2002]
- o-aminobenzoyl-AGGRMAGQ-(2,4-dinitrophenyl-ethylene diamine) + H2O -> o-aminobenzoyl-AGGR + GMGQ-(2,4-dinitrophenyl-ethylene diamine); Periplaneta americana [Marana 2002]
- o-aminobenzoyl-AGGRNAGQ-(2,4-dinitrophenyl-ethylene diamine) + H2O -> o-aminobenzoyl-AGGR + GNGQ-(2,4-dinitrophenyl-ethylene diamine); Periplaneta americana [Marana 2002]
- o-aminobenzoyl-AGGRQAGQ-(2,4-dinitrophenyl-ethylene diamine) + H2O -> o-aminobenzoyl-AGGR + GQGQ-(2,4-dinitrophenyl-ethylene diamine); Periplaneta americana [Marana 2002]
- o-aminobenzoyl-AGGRSAGQ-(2,4-dinitrophenyl-ethylene diamine) + H2O -> o-aminobenzoyl-AGGR + GSGQ-(2,4-dinitrophenyl-ethylene diamine); Periplaneta americana [Marana 2002]
- o-aminobenzoyl-AGGRTAGQ-(2,4-dinitrophenyl-ethylene diamine) + H2O -> o-aminobenzoyl-AGGR + GTGQ-(2,4-dinitrophenyl-ethylene diamine); Periplaneta americana [Marana 2002]
- o-aminobenzoyl-AGGRVAGQ-(2,4-dinitrophenyl-ethylene diamine) + H2O -> o-aminobenzoyl-AGGR + GVGQ-(2,4-dinitrophenyl-ethylene diamine); Periplaneta americana [Marana 2002]
- o-aminobenzoyl-AGGRYAGQ-(2,4-dinitrophenyl-ethylene diamine) + H2O -> o-aminobenzoyl-AGGR + GYGQ-(2,4-dinitrophenyl-ethylene diamine); Periplaneta americana [Marana 2002]
- o-aminobenzoyl-AGHRGAGQ-(2,4-dinitrophenyl-ethylene diamine) + H2O -> o-aminobenzoyl-AGHR + GAGQ-(2,4-dinitrophenyl-ethylene diamine); Periplaneta americana, Tenebrio molitor, Musca domestica, Diatraea saccharalis [Marana 2002, Lopes 2006]
- o-aminobenzoyl-AGIRGAGQ-(2,4-dinitrophenyl-ethylene diamine) + H2O -> o-aminobenzoyl-AGIR + GAGQ-(2,4-dinitrophenyl-ethylene diamine); Periplaneta americana, Tenebrio molitor, Musca domestica, Diatraea saccharalis [Marana 2002, Lopes 2006]
- o-aminobenzoyl-AGKRGAGQ-(2,4-dinitrophenyl-ethylene diamine) + H2O -> o-aminobenzoyl-AGKR + GAGQ-(2,4-dinitrophenyl-ethylene diamine); Periplaneta americana, Tenebrio molitor, Musca domestica, Diatraea saccharalis [Marana 2002, Lopes 2006]
- o-aminobenzoyl-AGLRGAGQ-(2,4-dinitrophenyl-ethylene diamine) + H2O -> o-aminobenzoyl-AGLR + GAGQ-(2,4-dinitrophenyl-ethylene diamine; Musca domestica [Lopes 2006]
- o-aminobenzoyl-AGLRGAGQ-(2,4-dinitrophenyl-ethylene diamine) + H2O -> o-aminobenzoyl-AGLR + GAGQ-(2,4-dinitrophenyl-ethylene diamine); Periplaneta americana, Tenebrio molitor, Diatraea saccharalis [Marana 2002, Lopes 2006]
- o-aminobenzoyl-AGMRGAGQ-(2,4-dinitrophenyl-ethylene diamine) + H2O -> o-aminobenzoyl-AGMR + GAGQ-(2,4-dinitrophenyl-ethylene diamine); Periplaneta americana, Tenebrio molitor, Musca domestica, Diatraea saccharalis [Marana 2002, Lopes 2006]
- o-aminobenzoyl-AGNRGAGQ-(2,4-dinitrophenyl-ethylene diamine) + H2O -> o-aminobenzoyl-AGNR + GAGQ-(2,4-dinitrophenyl-ethylene diamine); Periplaneta americana, Tenebrio molitor, Musca domestica, Diatraea saccharalis [Marana 2002, Lopes 2006]
- o-aminobenzoyl-AGQRGAGQ-(2,4-dinitrophenyl-ethylene diamine) + H2O -> o-aminobenzoyl-AGQR + GAGQ-(2,4-dinitrophenyl-ethylene diamine); Periplaneta americana, Tenebrio molitor, Musca domestica, Diatraea saccharalis [Marana 2002, Lopes 2006]
- o-aminobenzoyl-AGSRGAGQ-(2,4-dinitrophenyl-ethylene diamine) + H2O -> o-aminobenzoyl-AGSR + GAGQ-(2,4-dinitrophenyl-ethylene diamine); Periplaneta americana, Tenebrio molitor, Musca domestica, Diatraea saccharalis [Marana 2002, Lopes 2006]
- o-aminobenzoyl-AGTRGAGQ-(2,4-dinitrophenyl-ethylene diamine) + H2O -> o-aminobenzoyl-AGTR + GAGQ-(2,4-dinitrophenyl-ethylene diamine); Periplaneta americana, Tenebrio molitor, Musca domestica [Marana 2002, Lopes 2006]
- o-aminobenzoyl-AGVRGAGQ-(2,4-dinitrophenyl-ethylene diamine) + H2O -> o-aminobenzoyl-AGVR + GAGQ-(2,4-dinitrophenyl-ethylene diamine); Periplaneta americana, Tenebrio molitor, Musca domestica, Diatraea saccharalis [Marana 2002, Lopes 2006]
- o-aminobenzoyl-AGYRGAGQ-(2,4-dinitrophenyl-ethylene diamine) + H2O -> o-aminobenzoyl-AGYR + GAGQ-(2,4-dinitrophenyl-ethylene diamine); Periplaneta americana, Tenebrio molitor, Musca domestica, Diatraea saccharalis [Marana 2002, Lopes 2006]
- o-aminobenzoyl-AGYRGAGQ-(2,4-dinitrophenyl-ethylene diamine) -> o-aminobenzoyl-AGYRGAGQ-(2,4-dinitrophenyl-ethylene diamine); Diatraea saccharalis [Lopes 2006]
- o-aminobenzoyl-AHGRGAGQ-(2,4-dinitrophenyl-ethylene diamine) + H2O -> o-aminobenzoyl-AHGR + GAGQ-(2,4-dinitrophenyl-ethylene diamine); Periplaneta americana, Tenebrio molitor [Marana 2002, Lopes 2006]
- o-aminobenzoyl-AIGRGAGQ-(2,4-dinitrophenyl-ethylene diamine) + H2O -> o-aminobenzoyl-AIGR + GAGQ-(2,4-dinitrophenyl-ethylene diamine); Periplaneta americana, Tenebrio molitor, Musca domestica, Diatraea saccharalis [Marana 2002, Lopes 2006]
- o-aminobenzoyl-AKGRGAGQ-(2,4-dinitrophenyl-ethylene diamine) + H2O -> o-aminobenzoyl-AKGR + GAGQ-(2,4-dinitrophenyl-ethylene diamine); Periplaneta americana, Tenebrio molitor, Musca domestica, Diatraea saccharalis [Marana 2002, Lopes 2006]
- o-aminobenzoyl-ALGRGAGQ-(2,4-dinitrophenyl-ethylene diamine) + H2O -> o-aminobenzoyl-ALGR + GAGQ-(2,4-dinitrophenyl-ethylene diamine); Periplaneta americana, Tenebrio molitor, Musca domestica, Diatraea saccharalis [Marana 2002, Lopes 2006]
- o-aminobenzoyl-AMGRGAGQ-(2,4-dinitrophenyl-ethylene diamine) + H2O -> o-aminobenzoyl-AMGR + GAGQ-(2,4-dinitrophenyl-ethylene diamine); Periplaneta americana, Tenebrio molitor, Musca domestica, Diatraea saccharalis [Marana 2002, Lopes 2006]
- o-aminobenzoyl-ANGRGAGQ-(2,4-dinitrophenyl-ethylene diamine) + H2O -> o-aminobenzoyl-ANGR + GAGQ-(2,4-dinitrophenyl-ethylene diamine); Periplaneta americana, Tenebrio molitor, Musca domestica [Marana 2002, Lopes 2006]
- o-aminobenzoyl-AQGRGAGQ-(2,4-dinitrophenyl-ethylene diamine) + H2O -> o-aminobenzoyl-AQGR + GAGQ-(2,4-dinitrophenyl-ethylene diamine); Periplaneta americana, Tenebrio molitor, Musca domestica, Diatraea saccharalis [Marana 2002, Lopes 2006]
- o-aminobenzoyl-ASGRGAGQ-(2,4-dinitrophenyl-ethylene diamine) + H2O -> o-aminobenzoyl-ASGR + GAGQ-(2,4-dinitrophenyl-ethylene diamine); Periplaneta americana, Tenebrio molitor, Musca domestica [Marana 2002, Lopes 2006]
- o-aminobenzoyl-ATGRGAGQ-(2,4-dinitrophenyl-ethylene diamine) + H2O -> o-aminobenzoyl-ATGR + GAGQ-(2,4-dinitrophenyl-ethylene diamine); Periplaneta americana, Tenebrio molitor [Marana 2002, Lopes 2006]
- o-aminobenzoyl-AVGRGAGQ-(2,4-dinitrophenyl-ethylene diamine) + H2O -> o-aminobenzoyl-AVGR + GAGQ-(2,4-dinitrophenyl-ethylene diamine); Periplaneta americana, Tenebrio molitor, Musca domestica, Diatraea saccharalis [Marana 2002, Lopes 2006]
- o-aminobenzoyl-AYGRGAGQ-(2,4-dinitrophenyl-ethylene diamine) + H2O -> o-aminobenzoyl-AYGR + GAGQ-(2,4-dinitrophenyl-ethylene diamine); Periplaneta americana, Tenebrio molitor, Musca domestica [Marana 2002, Lopes 2006]
- ovalbumin + H2O -> ?; Streptomyces griseus [Stosova 2008]
- p-amidinophenyl acetate + H2O -> p-amidinophenol + acetate; Bos taurus [Tanizawa 1987]
- p-nitrophenyl acetate + H2O -> p-nitrophenol + acetate; Bos taurus [Tanizawa 1987]
- p-nitrophenyl p'-guanidinobenzoate + H2O -> ?; Sesamia nonagrioides [Diaz-Mendoza 2007]
- p-nitrophenyl-p'-guanidino benzoate + H2O -> p-nitrophenol + p-guanidinobenzoate; Sus scrofa [Walker 1973]
- p-nitrophenyl-p'-guanidino benzoate + H2O -> p-nitrophenol + p-guanidinobenzoate (beta-trypsin is more reactive than alpha-trypsin); Bos taurus [Foucault 1974]
- p-tosyl-L-Arg methyl ester + H2O -> ?; Bos taurus, Gadus morhua, Cambarus affinis [Rick 1974, Asgeirsson 1989, Foucault 1974, Kleine 1976]
- Pefachrome + H2O -> ?; Bos taurus [Rauh 2002]
- Pefachrome tPA + H2O -> ?; Rattus norvegicus [Reyda 2003]
- peroxidase + H2O -> ?; Streptomyces griseus [Stosova 2008]
- pre-Pro-Arg-insulin + H2O -> mono/di-Arg insulin + ?; Sus scrofa [Ladisch 1992]
- Pro-Arg-insulin + H2O -> mono/di-Arg insulin + ?; Sus scrofa [Ladisch 1992]
- pro-human defensin-5 + H2O -> human defensin-5 + pro-human defensin-5 propeptide (pro-human defensin-5 in the intestinal lumen is processed by trypsin in a complex in which chymotrypsinogen is also cleaved for activation); Homo sapiens [Elphick 2008]
- pro-insulin + H2O -> human insulin-threonine-ester; Sus scrofa [Ladisch 1992]
- pro-matrix metalloproteinase-2 + H2O -> matrix metalloproteinase-2 + pro-peptide (activation by trypsin depends on various factors such as the level of exogenously added Ca2+ and Brij-35, temperature, and trypsin concentration. Activation occurs as sequential processing, initially generating an active 62 kDa species followed by successive truncation of the C-terminal domain leading to active species of 56 kDa, 52 kDa and 50kDa. Comparison with activation of pro-matrix metalloproteinase-2 by membrane-type 1 metalloproteinase or 4-aminophenylmercuric acetate); Sus scrofa [Lindstad 2005]
- proteinase-activated receptor 1 + H2O -> ?; Homo sapiens [Wang 2006]
- proteinase-activated receptor PAR-1 + H2O -> activated proteinase-activated receptor PAR-1 (no activation by mesotrypsin in epithelial cells, but mesotrypsin activates PAR-1 in astrocytoma cells. Half-maximal response for both cationic and anionic trypsin at about 10-20 nM); Homo sapiens [Grishina 2005]
- proteinase-activated receptor PAR-2 + H2O -> activated proteinase-activated receptor PAR-2 (no activation by mesotrypsin in epithelial cells. Half-maximal response for both cationic and anionic trypsin at about 5 nM); Homo sapiens [Grishina 2005]
- proteinase-activated receptor PAR-3 + H2O -> activated proteinase-activated receptor PAR-3 (no activation by mesotrypsin in epithelial cells. Half-maximal response for both cationic and anionic trypsin at about 10-20 nM); Homo sapiens [Grishina 2005]
- S-2222 + H2O -> ?; Homo sapiens [Wu 2010]
- succinyl-Ala-Ala-Pro-Arg-7-amido-4-methylcoumarin + H2O -> succinyl-Ala-Ala-Pro-Arg + 7-amino-4-methylcoumarin; Rattus norvegicus [Pal 2004]
- succinyl-Ala-Ala-Pro-Arg-p-nitroanilide + H2O -> ?; Rattus norvegicus [Chobert 1998]
- succinyl-Ala-Ala-Pro-Leu-7-amido-4-methylcoumarin + H2O -> succinyl-Ala-Ala-Pro-Leu + 7-amino-4-methylcoumarin; Rattus norvegicus [Pal 2004]
- succinyl-Ala-Ala-Pro-Lys-7-amido-4-methylcoumarin + H2O -> succinyl-Ala-Ala-Pro-Lys + 7-amino-4-methylcoumarin; Rattus norvegicus [Pal 2004]
- succinyl-Ala-Ala-Pro-Lys-p-nitroanilide + H2O -> ?; Rattus norvegicus [Chobert 1998]
- succinyl-Ala-Ala-Pro-Phe-7-amido-4-methylcoumarin + H2O -> succinyl-Ala-Ala-Pro-Phe + 7-amino-4-methylcoumarin; Rattus norvegicus [Pal 2004]
- succinyl-Ala-Ala-Pro-Trp-7-amido-4-methylcoumarin + H2O -> succinyl-Ala-Ala-Pro-Trp + 7-amino-4-methylcoumarin; Rattus norvegicus [Pal 2004]
- succinyl-Ala-Ala-Pro-Tyr-7-amido-4-methylcoumarin + H2O -> succinyl-Ala-Ala-Pro-Tyr + 7-amino-4-methylcoumarin; Rattus norvegicus [Pal 2004]
- succinyl-L-Ala-L-Ala-L-Pro-L-Leu-7-amido-4-methylcoumarin + H2O -> succinyl-L-Ala-L-Ala-L-Pro-L-Lys + 7-amino-4-methylcoumarin; Bos taurus [Legowska 2009, Legowska 2008]
- superoxide dismutase 1 + H2O -> ?; Bos taurus [Miao 2009]
- tert-butoxycarbonyl-L-Gln-L-Ala-L-Arg-7-amido-4-methylcoumarin + H2O -> tert-butoxycarbonyl-L-Gln-L-Ala-L-Arg + 7-amino-4-methylcoumarin; Homo sapiens [Chen 2009]
- tert-butyloxycarbonyl-Gln-Ala-Arg-4-methylcoumarin 7-amide + H2O -> ?; Sus scrofa [Jeohn 1995]
- tert-butyloxycarbonyl-Gln-Arg-Arg-4-methylcoumarin 7-amide + H2O -> ?; Sus scrofa [Jeohn 1995]
- tert-butyloxycarbonyl-Gln-Gly-Arg-4-methylcoumarin 7-amide + H2O -> ?; Sus scrofa [Jeohn 1995]
- tert-butyloxycarbonyl-Phe-Ser-Arg-7-amido-4-methylcoumarin + H2O -> ?; Bos taurus [Erba 2000]
- Tos-L-Arg-OMe + H2O -> ?; Bos taurus, Oncorhynchus keta [Toyota 2007]
- tosyl-Gly-Pro-Arg-4-methylcoumarin 7-amide + H2O -> ?; Rattus norvegicus [Wang 1997]
- tosyl-Gly-Pro-Arg-4-nitroanilide + H2O -> ?; Bos taurus, salmon [Leiros 2004]
- tosyl-Gly-Pro-Arg-7-amido-4-methylcoumarin + H2O -> ?; Streptomyces griseus [Page 2003]
- tosyl-Gly-Pro-Lys-4-methylcoumarin 7-amide + H2O -> ?; Rattus norvegicus [Wang 1997]

References:
[Rick 1974] Rick, W. Trypsin (1974), Methods Enzym. Anal. , 3rd Ed. (Bergmeyer, H. U. , ed. ), 1, 1052-1063.
[Walker 1973] Walker, J.E.; Keil, B. Purification and characterisation of different active forms of pork trypsin (1973), Eur. J. Biochem., 32, 486-491.
[Tanizawa 1987] Tanizawa, K.; Kanaoka, Y.; Lawson, W.B. Inverse substrates trypsin and trypsin-like enzymes (1987), Acc. Chem. Res., 20, 337-343.
[Asgeirsson 1989] Asgeirsson, B.; Fox, J.W.; Bjarnason, J.B. Purification and characterization of trypsin from the poikilotherm Gadus morhua (1989), Eur. J. Biochem., 180, 85-94.
[Valaitis 1995] Valaitis, A. Gypsy moth midgut proteinases: purification and characterization of luminal trypsin, elastase and the brush border membrane leucine aminopeptidase (1995), Insect Biochem. Mol. Biol., 25, 139-149.
[Guyonnet 1999] Guyonnet, V.; Tluscik, F.; Long, P.L.; Polanowski, A.; Travis, J. Purification and partial characterization of the pancreatic proteolytic enzymes trypsin, chymotrypsin and elastase from the chicken (1999), J. Chromatogr., 852, 217-225.
[Ohlsson 1973] Ohlsson, K.; Tegner, H. Anionic and cationic dog trypsin. Isolation and partial characterization (1973), Biochim. Biophys. Acta, 317, 328-337.
[Jeohn 1995] Jeohn, G.H.; Serizawa, S.; Iwamatsu, A.; Takahashi, K. Isolation and characterization of gastric trypsin from the microsomal fraction of porcine gastric antral mucosa (1995), J. Biol. Chem., 270, 14748-14755.
[Wang 1997] Wang, E.C.W.; Hung, S.H.; Cahoon, M.; Hedstrom, L. The role of the Cys191-Cys220 disulfide bond in trypsin: new targets for engineering substrate specificity (1997), Protein Eng., 10, 405-411.
[Venkatesh 1998] Venkatesh, R.; Sundaram, P.V. Modulation of stability properties of bovine trypsin after in vitro structural changes with a variety of chemical modifiers (1998), Protein Eng., 11, 691-698.
[Shtelzer 1992] Shtelzer, S.; Rappoport, S.; Avnir, D.; Ottolenghi, M.; Braun, S. Properties of trypsin and of acid phosphatase immobilized in sol-gel glass matrices (1992), Biotechnol. Appl. Biochem., 15, 227-235.
[Chobert 1998] Chobert, J.M.; Briant, L.; Leonil, J.; Molle, D.; Haertle, T. Engineering of trypsin and its impact on beta-casein processing (1998), Nahrung, 42, 135-138.
[Foucault 1974] Foucault, G.; Seydoux, F.; Yon, J. Comparative kinetic properties of alpha, beta and psi form of trypsin (1974), Eur. J. Biochem., 47, 295-302.
[Kleine 1976] Kleine, R.; Spangenberg, P.; Flemming, C. Herstellung and einige Eigenschaften von immobilisiertem Trypsin des Flusskrebses Cambarus affinis say (1976), Hoppe-Seyler's Z. Physiol. Chem., 357, 629-639.
[Pal 2004] Pal, G.; Patthy, A.; Antal, J.; Graf, L. Mutant rat trypsin selectively cleaves tyrosyl peptide bonds (2004), Anal. Biochem., 326, 190-199.
[Marana 2002] Marana, S.R.; Lopes, A.R.; Juliano, L.; Juliano, M.A.; Ferreira, C.; Terra, W.R. Subsites of trypsin active site favor catalysis or substrate binding (2002), Biochem. Biophys. Res. Commun., 290, 494-497.
[Page 2003] Page, M.J.; Wong, S.L.; Hewitt, J.; Strynadka, N.C.; MacGillivray, R.T. Engineering the primary substrate specificity of Streptomyces griseus trypsin (2003), Biochemistry, 42, 9060-9066.
[Erba 2000] Erba, F.; Fiorucci, L.; Sommerhoff, C.P.; Coletta, M.; Ascoli, F. Kinetic and thermodynamic analysis of leech-derived tryptase inhibitor interaction with bovine tryptase and bovine trypsin (2000), Biol. Chem., 381, 1117-1122.
[Rauh 2002] Rauh, D.; Reyda, S.; Klebe, G.; Stubbs, M.T. Trypsin mutants for structure-based drug design: expression, refolding and crystallisation (2002), Biol. Chem., 383, 1309-1314.
[Kishimura 2002] Kishimura, H.; Hayashi, K. Isolation and characteristics of trypsin from pyloric ceca of the starfish Asterina pectinifera (2002), Comp. Biochem. Physiol. B, 132, 485-490.
[Reyda 2003] Reyda, S.; Sohn, C.; Klebe, G.; Rall, K.; Ullmann, D.; Jakubke, H.D.; Stubbs, M.T. Reconstructing the binding site of factor Xa in trypsin reveals ligand-induced structural plasticity (2003), J. Mol. Biol., 325, 963-977.
[Leiros 2004] Leiros, H.K.S.; Brandsdal, B.O.; Andersen, O.A.; Os, V.; Leiros, I.; Helland, R.; Otlewski, J.; Willassen, N.P.; Smalas, A.O. Trypsin specificity as elucidated by LIE calculations, X-ray structures, and association constant measurements (2004), Protein Sci., 13, 1056-1070.
[Ramjee 2000] Ramjee, M.K.; Henderson, I.M.; McLoughlin, S.B.; Padova, A. The kinetic and structural characterization of the reaction of nafamostat with bovine pancreatic trypsin (2000), Thromb. Res., 98, 559-569.
[Ladisch 1992] Ladisch, M.R.; Kohlmann, K.L. Recombinant human insulin (1992), Biotechnol. Prog., 8, 469-478.
[Grishina 2005] Grishina, Z.; Ostrowska, E.; Halangk, W.; Sahin-Toth, M.; Reiser, G. Activity of recombinant trypsin isoforms on human proteinase-activated receptors (PAR): mesotrypsin cannot activate epithelial PAR-1, -2, but weakly activates brain PAR-1 (2005), Br. J. Pharmacol., 146, 990-999.
[Castillo-Yanez 2005] Castillo-Yanez, F.J.; Pacheco-Aguilar, R.; Garcia-Carreno, F.L.; Navarrete-Del Toro, M.d. Isolation and characterization of trypsin from pyloric caeca of Monterey sardine Sardinops sagax caerulea (2005), Comp. Biochem. Physiol. B, 140B, 91-98.
[Klomklao 2006a] Klomklao, S.; Benjakul, S.; Visessanguan, W.; Kishimura, H.; Simpson, B.K. Purification and characterization of trypsin from the spleen of Tongol tuna (Thunnus tonggol) (2006), J. Agric. Food Chem., 54, 5617-5622.
[Lindstad 2005] Lindstad, R.I.; Sylte, I.; Mikalsen, S.O.; Seglen, P.O.; Berg, E.; Winberg, J.O. Pancreatic trypsin activates human promatrix metalloproteinase-2 (2005), J. Mol. Biol., 350, 682-698.
[Jonsdottir 2004] Jonsdottir, G.; Bjarnason, J.B.; Gudmundsdottir, A. Recombinant cold-adapted trypsin I from Atlantic cod - expression, purification, and identification (2004), Protein Expr. Purif., 33, 110-122.
[Stosova 2008] Stosova, T.; Sebela, M.; Rehulka, P.; Sedo, O.; Havlis, J.; Zdrahal, Z. Evaluation of the possible proteomic application of trypsin from Streptomyces griseus (2008), Anal. Biochem., 376, 94-102.
[Toyota 2007] Toyota, E.; Iyaguchi, D.; Sekizaki, H.; Itoh, K.; Tanizawa, K. Kinetic properties of three isoforms of trypsin isolated from the pyloric caeca of chum salmon (Oncorhynchus keta) (2007), Biol. Pharm. Bull., 30, 1648-1652.
[Lopes 2006] Lopes, A.R.; Juliano, M.A.; Marana, S.R.; Juliano, L.; Terra, W.R. Substrate specificity of insect trypsins and the role of their subsites in catalysis (2006), Insect Biochem. Mol. Biol., 36, 130-140.
[Knecht 2007] Knecht, W.; Cottrell, G.S.; Amadesi, S.; Mohlin, J.; Skaregaerde, A.; Gedda, K.; Peterson, A.; Chapman, K.; Hollenberg, M.D.; Vergnolle, N.; Bunnett, N.W. Trypsin IV or mesotrypsin and p23 cleave protease-activated receptors 1 and 2 to induce inflammation and hyperalgesia (2007), J. Biol. Chem., 282, 26089-26100.
[Diaz-Mendoza 2007] Diaz-Mendoza, M.; Farinos, G.P.; Castanera, P.; Hernandez-Crespo, P.; Ortego, F. Proteolytic processing of native Cry1Ab toxin by midgut extracts and purified trypsins from the Mediterranean corn borer Sesamia nonagrioides (2007), J. Insect Physiol., 53, 428-435.
[Wang 2006] Wang, Y.; Luo, W.; Wartmann, T.; Halangk, W.; Sahin-Toth, M.; Reiser, G. Mesotrypsin, a brain trypsin, activates selectively proteinase-activated receptor-1, but not proteinase-activated receptor-2, in rat astrocytes (2006), J. Neurochem., 99, 759-769.
[Palsdottir 2007] Palsdottir, H.M.; Gudmundsdottir, A. Expression and purification of a cold-adapted group III trypsin in Escherichia coli (2007), Protein Expr. Purif., 51, 243-252.
[Toth 2007] Toth, J.; Simon, Z.; Medveczky, P.; Gombos, L.; Jelinek, B.; Szilagyi, L.; Graf, L.; Malnasi-Csizmadia, A. Site directed mutagenesis at position 193 of human trypsin 4 alters the rate of conformational change during activation: role of local internal viscosity in protein dynamics (2007), Proteins, 67, 1119-1127.
[Legowska 2009] Legowska, A.; Debowski, D.; Lesner, A.; Wysocka, M.; Rolka, K. Introduction of non-natural amino acid residues into the substrate-specific P(1) position of trypsin inhibitor SFTI-1 yields potent chymotrypsin and cathepsin G inhibitors (2009), Bioorg. Med. Chem., 17, 3302-3307.
[Elphick 2008] Elphick, D.; Liddell, S.; Mahida, Y.R. Impaired luminal processing of human defensin-5 in Crohns disease: persistence in a complex with chymotrypsinogen and trypsin (2008), Am. J. Pathol., 172, 702-713.
[Miao 2009] Miao, A.; Dai, Y.; Ji, Y.; Jiang, Y.; Lu, Y. Liquid-chromatographic and mass-spectrometric identification of lens proteins using microwave-assisted digestion with trypsin-immobilized magnetic nanoparticles (2009), Biochem. Biophys. Res. Commun., 380, 603-608.
[Chen 2009] Chen, N.; Zou, J.; Wang, S.; Ye, Y.; Huang, Y.; Gadda, G.; Yang, J.J. Designing protease sensors for real-time imaging of trypsin activation in pancreatic cancer cells (2009), Biochemistry, 48, 3519-3526.
[Legowska 2008] Legowska, A.; Bulak, E.; Wysocka, M.; Jaskiewicz, A.; Lesner, A.; Debowski, D.; Rolka, K. Peptomeric analogues of trypsin inhibitor SFTI-1 isolated from sunflower seeds (2008), Bioorg. Med. Chem., 16, 5644-5652.
[Koistinen 2009] Koistinen, H.; Koistinen, R.; Zhang, W.M.; Valmu, L.; Stenman, U.H. Nexin-1 inhibits the activity of human brain trypsin (2009), Neuroscience, 160, 97-102.
[Marcuschi 2010] Marcuschi, M.; Esposito, T.S.; Machado, M.F.; Hirata, I.Y.; Machado, M.F.; Silva, M.V.; Carvalho, L.B.; Oliveira, V.; Bezerra, R.S. Purification, characterization and substrate specificity of a trypsin from the Amazonian fish tambaqui (Colossoma macropomum) (2010), Biochem. Biophys. Res. Commun., 396, 667-673.
[Wu 2010] Wu, P.; Weisell, J.; Pakkala, M.; Peraekylae, M.; Zhu, L.; Koistinen, R.; Koivunen, E.; Stenman, U.H.; Naervaenen, A.; Koistinen, H. Identification of novel peptide inhibitors for human trypsins (2010), Biol. Chem., 391, 283-293.
[Stefansson 2010] Stefansson, B.; Helgadottir, L.; Olafsdottir, S.; Gudmundsdottir, A.; Bjarnason, J.B. Characterization of cold-adapted Atlantic cod (Gadus morhua) trypsin I--kinetic parameters, autolysis and thermal stability (2010), Comp. Biochem. Physiol. B, 155, 186-194.
[Kanno 2009] Kanno, G.; Yamaguchi, T.; Kishimura, H.; Yamaha, E.; Saeki, H. Purification and characteristics of trypsin from masu salmon (Oncorhynchus masou) cultured in fresh-water (2009), Fish Physiol. Biochem., 36, 637-645.
[Balti 2009] Balti, R.; Barkia, A.; Bougatef, A.; Ktari, N.; Nasri, M. A heat-stable trypsin from the hepatopancreas of the cuttlefish (Sepia officinalis): Purification and characterisation (2009), Food Chem., 113, 146-154.
[Fuchise 2009] Fuchise, T.; Kishimura, H.; Sekizaki, H.; Nonami, Y.; Kanno, G.; Klomklao, S.; Benjakul, S.; Chun, B. Purification and characteristics of trypsins from cold-zone fish, Pacific cod (Gadus macrocephalus) and saffron cod (Eleginus gracilis) (2009), Food Chem., 116, 611-616.
[Jellouli 2009] Jellouli, K.; Bougatef, A.; Daassi, D.; Balti, R.; Barkia, A.; Nasri, M. New alkaline trypsin from the intestine of Grey triggerfish (Balistes capriscus) with high activity at low temperature: purification and characterisation (2009), Food Chem., 116, 644-650.
[Klomklao 2009] Klomklao, S.; Kishimura, H.; Benjakul, S. Trypsin from the pyloric ceca of pectoral rattail (Coryphaenoides pectoralis): purification and characterization (2009), J. Agric. Food Chem., 57, 7097-7103.
[Bougatef 2010] Bougatef, A.; Balti, R.; Nasri, R.; Jellouli, K.; Souissi, N.; Nasri, M. Biochemical properties of anionic trypsin acting at high concentration of NaCl purified from the intestine of a carnivorous fish: smooth hound (Mustelus mustelus) (2010), J. Agric. Food Chem., 58, 5763-5769.
[Avanzo 2009] Avanzo, P.; Sabotic, J.; Anzlovar, S.; Popovic, T.; Leonardi, A.; Pain, R.H.; Kos, J.; Brzin, J. Trypsin-specific inhibitors from the basidiomycete Clitocybe nebularis with regulatory and defensive functions (2009), Microbiology, 155, 3971-3981.
[Garcia Boy 2009] Garcia Boy, R.; Mier, W.; Nothelfer, E.M.; Altmann, A.; Eisenhut, M.; Kolmar, H.; Tomaszowski, M.; Kraemer, S.; Haberkorn, U. Sunflower trypsin inhibitor 1 derivatives as molecular scaffolds for the development of novel peptidic radiopharmaceuticals (2009), Mol. Imaging Biol., 12, 377-385.
[Fuchise 2010] Fuchise, T.; Kishimura, H.; Yang, Z.H.; Kojoma, M.; Toyota, E.; Sekizaki, H. Atlantic cod trypsin-catalyzed peptide synthesis with inverse substrates as acyl donor components (2010), Chem. Pharm. Bull., 58, 484-487.
[Galaviz 2012] Galaviz, M.A.; Garcia-Ortega, A.; Gisbert, E.; Lopez, L.M.; Gasca, A.G. Expression and activity of trypsin and pepsin during larval development of the spotted rose snapper Lutjanus guttatus (2012), Comp. Biochem. Physiol. B, 161, 9-16.
[Ben Khaled 2011] Ben Khaled, H.; Jellouli, K.; Souissi, N.; Ghorbel, S.; Barkia, A.; Nasri, M. Purification and characterization of three trypsin isoforms from viscera of sardinelle (Sardinella aurita) (2011), Fish Physiol. Biochem., 37, 123-133.
[Liu 2011] Liu, C.H.; Shiu, Y.L.; Hsu, J.L. Purification and characterization of trypsin from the pyloric ceca of orange-spotted grouper, Epinephelus coioides (2011), Fish Physiol. Biochem., 38, 837-848.
[Gardner 2013] Gardner, Q.A.; Younas, H.; Akhtar, M. Studies on the regioselectivity and kinetics of the action of trypsin on proinsulin and its derivatives using mass spectrometry (2013), Biochim. Biophys. Acta, 1834, 182-190.
[Atacan 2015] Atacan, K.; Oezacar, M. Characterization and immobilization of trypsin on tannic acid modified Fe3O4 nanoparticles (2015), Colloids Surf. B Biointerfaces, 128, 227-236.